7-methylmellein (cpd46822) in ModelSEED biochemistry

formula C11H12O3, charge 0, mass 192.214; SMILES Cc1ccc2c(c1O)C(=O)O[C@H](C)C2; InChIKey SLYRNFYMGDTQEZ-SSDOTTSWSA-N

MetaCyc CPD-22718

Formed in:
- 5 NADPH + Acetyl-CoA + 9 H+ + 4 Malonyl-CoA => 4 H2O + 5 NADP + 5 CoA + 3 CO2 + 7-methylmellein (rxn60462)
Consumed in:
- 3 O2 + 3 Reduced flavin + 7-methylmellein <=> 4 H2O + 4 H+ + 3 Flavin + 7-carboxymellein (rxn57914)